Selenocysteinyl-tRNA(Sec) biosynthesis in Limosilactobacillus fermentum (strain NBRC 3956 / LMG 18251) (Lactobacillus fermentum)

Class: Aminoacyl-tRNA biosynthesis

Sub-pathway: L-seryl-tRNA(Sec) from L-serine and tRNA(Sec)
Step 1 of 1: Serine--tRNA ligase, gene serS (LAF_0066), UniProt B2GF13, EC 6.1.1.11
  tRNA(Ser) + L-serine + ATP = L-seryl-tRNA(Ser) + AMP + diphosphate + H(+) [RHEA:12292]
  tRNA(Sec) + L-serine + ATP = L-seryl-tRNA(Sec) + AMP + diphosphate + H(+) [RHEA:42580]
  Location: Cytoplasm
  Evidence for the pathway: by sequence model
